IMP biosynthesis via de novo pathway in Agrobacterium fabrum (strain C58 / ATCC 33970) (Agrobacterium tumefaciens (strain C58))

Class: Purine metabolism

Sub-pathway: 5-amino-1-(5-phospho-D-ribosyl)imidazole from N(2)-formyl-N(1)-(5-phospho-D-ribosyl)glycinamide
Step 1 of 2: Phosphoribosylformylglycinamidine synthase subunit PurL, gene purL (Atu1850), UniProt Q8UEB0, EC 6.3.5.3
  N(2)-formyl-N(1)-(5-phospho-beta-D-ribosyl)glycinamide + L-glutamine + ATP + H2O = 2-formamido-N(1)-(5-O-phospho-beta-D-ribosyl)acetamidine + L-glutamate + ADP + phosphate + H(+) [RHEA:17129]
  Location: Cytoplasm
  Function: Part of the phosphoribosylformylglycinamidine synthase complex involved in the purines biosynthetic pathway. Catalyzes the ATP-dependent conversion of formylglycinamide ribonucleotide (FGAR) and glutamine to yield formylglycinamidine ribonucleotide (FGAM) and glutamate. The FGAM synthase complex is composed of three subunits. PurQ produces an ammonia molecule by converting glutamine to glutamate. PurL transfers the ammonia molecule to FGAR to form FGAM in an ATP-dependent manner. PurS interacts with PurQ and PurL and is thought to assist in the transfer of the ammonia molecule from PurQ to PurL.
  Evidence for the pathway: by sequence model
Step 2 of 2: Phosphoribosylformylglycinamidine cyclo-ligase, gene purM (Atu1141), UniProt Q8UG98, EC 6.3.3.1
  2-formamido-N(1)-(5-O-phospho-beta-D-ribosyl)acetamidine + ATP = 5-amino-1-(5-phospho-beta-D-ribosyl)imidazole + ADP + phosphate + H(+) [RHEA:23032]
  Location: Cytoplasm
  Evidence for the pathway: by sequence model

Sub-pathway: 5-amino-1-(5-phospho-D-ribosyl)imidazole-4-carboxamide from 5-amino-1-(5-phospho-D-ribosyl)imidazole-4-carboxylate
Step 1 of 2: Phosphoribosylaminoimidazole-succinocarboxamide synthase 1, gene purC1 (Atu1843), UniProt Q8UEB7, EC 6.3.2.6
  5-amino-1-(5-phospho-D-ribosyl)imidazole-4-carboxylate + L-aspartate + ATP = (2S)-2-[5-amino-1-(5-phospho-beta-D-ribosyl)imidazole-4-carboxamido]succinate + ADP + phosphate + 2 H(+) [RHEA:22628]
Step 1 of 2: Putative phosphoribosylaminoimidazole-succinocarboxamide synthase 2, gene purC2 (Atu2548), UniProt Q8UCE7, EC 6.3.2.6
  5-amino-1-(5-phospho-D-ribosyl)imidazole-4-carboxylate + L-aspartate + ATP = (2S)-2-[5-amino-1-(5-phospho-beta-D-ribosyl)imidazole-4-carboxamido]succinate + ADP + phosphate + 2 H(+) [RHEA:22628]

Sub-pathway: 5-formamido-1-(5-phospho-D-ribosyl)imidazole-4-carboxamide from 5-amino-1-(5-phospho-D-ribosyl)imidazole-4-carboxamide (10-formyl THF route)
Step 1 of 1: Bifunctional purine biosynthesis protein PurH, gene purH (Atu2823), UniProt Q8UBM8, EC 2.1.2.3, 3.5.4.10
  (6R)-10-formyltetrahydrofolate + 5-amino-1-(5-phospho-beta-D-ribosyl)imidazole-4-carboxamide = 5-formamido-1-(5-phospho-D-ribosyl)imidazole-4-carboxamide + (6S)-5,6,7,8-tetrahydrofolate [RHEA:22192]
  IMP + H2O = 5-formamido-1-(5-phospho-D-ribosyl)imidazole-4-carboxamide [RHEA:18445]
  Evidence for the pathway: by sequence model

Sub-pathway: IMP from 5-formamido-1-(5-phospho-D-ribosyl)imidazole-4-carboxamide
Step 1 of 1: Bifunctional purine biosynthesis protein PurH, gene purH (Atu2823), UniProt Q8UBM8, EC 2.1.2.3, 3.5.4.10
  (6R)-10-formyltetrahydrofolate + 5-amino-1-(5-phospho-beta-D-ribosyl)imidazole-4-carboxamide = 5-formamido-1-(5-phospho-D-ribosyl)imidazole-4-carboxamide + (6S)-5,6,7,8-tetrahydrofolate [RHEA:22192]
  IMP + H2O = 5-formamido-1-(5-phospho-D-ribosyl)imidazole-4-carboxamide [RHEA:18445]
  Evidence for the pathway: by sequence model

Sub-pathway: N(1)-(5-phospho-D-ribosyl)glycinamide from 5-phospho-alpha-D-ribose 1-diphosphate
Step 2 of 2: Phosphoribosylamine--glycine ligase, gene purD (Atu0647), UniProt Q8UHN3, EC 6.3.4.13
  5-phospho-beta-D-ribosylamine + glycine + ATP = N(1)-(5-phospho-beta-D-ribosyl)glycinamide + ADP + phosphate + H(+) [RHEA:17453]
  Cofactors: Mg(2+), Mn(2+)
  Evidence for the pathway: by sequence model
